MNXR158479: Very-Long-Chain 3-Oxoacyl Coenzyme A Synthase

Reaction: nonadecanoyl-CoA (MNXM1103983) + malonyl-CoA (MNXM1106093) + 5 H(+) (MNXM1) = CO2 (MNXM13) + CoA (MNXM727276) + 3-Oxoheneicosanoyl Coenzyme A (MNXM744548)
Mass and charge balanced.
Compounds:
- nonadecanoyl-CoA (MNXM1103983; chebi:75105), C40H68N7O17P3S, charge -4, SMILES CCCCCCCCCCCCCCCCCCC(=O)SCCNC(=O)CCNC(=O)[C@H](O)C(C)(C)COP(=O)([O-])OP(=O)([O-])OC[C@H]1O[C@@H](N2C=NC3=C2N=CN=C3N)[C@H](O)[C@@H]1OP(=O)([O-])[O-]
- malonyl-CoA (MNXM1106093; chebi:57384), C24H33N7O19P3S, charge -5, SMILES CC(C)(COP(=O)([O-])OP(=O)([O-])OC[C@H]1O[C@@H](N2C=NC3=C2N=CN=C3N)[C@H](O)[C@@H]1OP(=O)([O-])[O-])[C@@H](O)C(=O)NCCC(=O)NCCSC(=O)CC(=O)[O-]
- H(+) (MNXM1; mnx:PROTON), H, charge 1, SMILES [H+]
- CO2 (MNXM13; chebi:16526), CO2, charge 0, SMILES O=C=O
- CoA (MNXM727276; chebi:57287), C21H32N7O16P3S, charge -4, SMILES CC(C)(COP(=O)([O-])OP(=O)([O-])OC[C@H]1O[C@@H](N2C=NC3=C2N=CN=C3N)[C@H](O)[C@@H]1OP(=O)([O-])[O-])[C@@H](O)C(=O)NCCC(=O)NCCS
- 3-Oxoheneicosanoyl Coenzyme A (MNXM744548; biggM:M00873), C42H74N7O18P3S, charge 0, SMILES CCCCCCCCCCCCCCCCCCC(=O)CC(=O)SCCNC(=O)CCNC(=O)[C@H](O)C(C)(C)COP(=O)(O)OP(=O)(O)OC[C@H]1O[C@@H](N2C=NC3=C2N=CN=C3N)[C@H](O)[C@@H]1OP(=O)(O)O

The same reaction in each source database:
- BiGG HMR_2263 (Very-Long-Chain 3-Oxoacyl Coenzyme A Synthase): CO2 CO2 + Coenzyme A + 3-Oxoheneicosanoyl Coenzyme A = H+ + Malonyl CoA C24H33N7O19P3S + Nonadecanoyl Coenzyme A
- VMH HMR_2263: h + Malonyl-CoA + Nonadecanoyl Coenzyme A => Carbon dioxide + Coenzyme A + 3-Oxoheneicosanoyl Coenzyme A
